Curated chemical-gene interactions, Comparative Toxicogenomics Database
Organism: Homo sapiens

The compound results in increased expression of mRNA:
- AARS1, ACSL1, ADGRL4, ALAS1, AREG, ASNS, ATF4, BAX, BCAT1, BDNF, CARS1, CD44, CDA, CDKN1A, CEBPB, CTSD, CXCL8, CYP1A1, CYP1A2, CYP2A6, CYP2B6, CYP2C8, CYP2C9, CYP3A4, CYP3A5, CYP3A7, CYP3A7-CYP3A51P, DDIT3, DNAJB9, ETS1, FGF2, FN1, FOSL1, FTH1, FTL, GADD45A, GCLC, GCLM, GCNT3, GDA, GDF15, GNPDA1, GPR87, GSTM3, GSTO1, H1-0, HDAC9, HERC5, HMGA2, HMOX1, HSPA13, HSPA5, HSPA6, IFRD1, IGFBP1, IL18R1, IL1A, IL1R1, IL23A, IL6, KRT15, LAMA3, LCN2, LCP1, LINC00520, MAFF, MAFG, MDM2, NCF2, NRCAM, PLIN2, POR, PPP1R15A, RBM6, RGCC, SESN2, SLC7A11, SNAI2, SOD2, SOD3, SRXN1, SULT2A1, TAGLN, THBD, TIGAR, TP53, TRIB3, TSKU, TXNRD1, UGT1A1, XBP1 (PMID 39900124)

The compound results in decreased expression of mRNA:
- ABCC4, ACADL, ACADM, AGR3, ANLN, ATP5F1B, ATP5F1C, BBOX1, BCL2, CAV1, CCL2, CCNB1, CDC20, CDH6, CDK1, CDKN3, CERT1, CHEK1, CLDN2, CNN1, CPS1, CTSB, CYCS, DEPDC1, DNA2, G6PD, GGT1, GSR, GSTA4, H1-4, H2AX, H2BC5, H2BC7, H3C2, HAVCR1, HMMR, HOXA10, HOXD8, HSPA8, HSPB1, KIF20A, KIF23, MBNL1, MPC2, MT-ND6, NR2F2, NUSAP1, PDHA1, PHLDA1, PPARGC1A, PROC, QARS1, RASSF1, RPS20, SLC2A2, TAGLN, TUBA1A, UGT1A6, UQCRC1 (PMID 39900124)

The compound affects the expression of mRNA:
- ABCC3, COXFA4L3, CYC1, CYP2C19, FTH1, GSTM2 (PMID 39900124)

The compound results in decreased activity of protein:
- DHODH (PMID 10658902)

Effects on cell and tissue processes:
- the compound affects ATP metabolic process, in Liver, Cell Line (PMID 33460737)
- the compound affects ATP metabolic process, in Hep G2 Cells (PMID 33460737)
- [the compound affects ATP metabolic process] which affects the abundance of Adenosine Triphosphate, in Hep G2 Cells (PMID 33460737)
- [the compound affects ATP metabolic process] which results in decreased abundance of Adenosine Triphosphate, in Liver, Cell Line (PMID 33460737)
- the compound results in decreased cellular metabolic process, in Kidney Tubules, Proximal, Cell Line, Transformed (PMID 39900124)
- the compound affects cellular respiration, in Liver, Cell Line (PMID 33460737)
- the compound results in decreased cellular respiration, in Kidney Tubules, Proximal, Cell Line, Transformed, Mitochondria (PMID 39900124)
- the compound results in increased lactic acid secretion, in Kidney Tubules, Proximal, Cell Line, Transformed (PMID 39900124)
- [the compound results in increased lactic acid secretion] which results in increased secretion of Lactic Acid, in Kidney Tubules, Proximal, Cell Line, Transformed (PMID 39900124)

Compound: brequinar (MeSH C046943)
